Caption: Topological organization of LacY as a function of membrane lipid composition. (a) The topology of LacY initially assembled in E. coli with wild-type phospholipid composition is shown. Rectangles define the transmembrane domains (TMs) (), oriented with the cytoplasm above the figure. TMs (Roman numerals), extramembrane domains [P for periplasmic and C for cytoplasmic as oriented in phosphatidylethanolamine (PE)-containing cells], N terminus (NT), and C terminus (CT) are indicated. The net charge of each extramembrane domain is indicated next to the domain name. The approximate locations of negatively charged (blue) and positively charged (red ) residues are indicated. (b) A funnel-shaped energy landscape that defines the folding pathway of a membrane protein such as LacY in wild-type cells is depicted. The horizontal axis ( funnel circumference) represents the conformational space occupied by protein as it folds, and the vertical axis represents the internal free energy of a given polypeptide conformation. As TMs I–XII fold, they move down the funnel to the lowest energy state as defined by the final organization of native LacY. (c) The topology of LacY assembled in E. coli cells lacking PE is shown. TMs I–VI are inverted with respect to TMs VIII–XII, which still exhibit native topology. TM VII (red ) is exposed to the periplasm, resulting in breakage of the salt bridges with TM X and TM XI. (d ) A new energy landscape defines the energetics of folding in PE-lacking cells of the two halves of LacY with the N-terminal bundle forming a new energy minimum separated by a large activation energy, which disconnects it from the native state. (e) The topological organization of LacY after synthesis of PE in cells after assembly of LacY. All of LacY assumes a native topological organization except the domain defined by NT-TM I-P1-TM II. ( f ) The presence of PE raises the energy minimum (arrow) of the inverted topology of TM III–VII, resulting in low activation energy for a return to the native topology. A large energy barrier remains for TM I flipping with a new miniloop structure (TM II) allowing all domains to exist at their respective energy minima.
Paper: Lipid-Dependent Membrane Protein Topogenesis. William Dowhan, et al. Annu Rev Biochem. ;78:515-540. PMC3033430, F5
Pathway figure: Topological organization of LacY as a function of membrane lipid composition
